Possible Homo sapiens genes, matched automatically to the figure's text: MAL, APC, IDH2, CIT, IDH1, FH

Caption: Toxoplasma actively catabolizes host glucose via a canonical TCA cycle and also catabolizes glutamine via the GABA shunt and TCA cycle. Mitochondrial-localized MDH-FAD may participate in the TCA cycle, whereas cytoplasmic-localized MDH mediates the interconversion of oxaloacetate and malate. Malate is utilized by ME in the nucleus to produce pyruvate, a step that is essential for the growth and survival of Toxoplasma. The question mark denotes the to-be-identified transporters in the mitochondrion, apicoplast or plasma membranes. Glc glucose, GT1 glucose transporter, PEP phosphoenolpyruvate, Pyr pyruvate, PYK1 pyruvate kinase 1, PYK2 pyruvate kinase 2, APT apicoplast phosphate translocator, APC apicoplast pyruvate carrier, MEP methylerythritol 4-phosphate pathway, FAS II type II fatty acid synthesis pathway, MPC mitochondrial pyruvate carrier, BCKDH branched-chain α-ketoacid dehydrogenase, PyC pyruvate carboxylase, Ac-CoA acetyl-CoA, Cit citrate, iCit isocitrate, α-KG α-ketoglutarate, CS1 citrate synthase 1, CS2 citrate synthase 2, PrpC 2-methylcitrate synthase, ACO aconitase, Iso isocitric acid, IDH1 isocitrate dehydrogenase 1, IDH2 isocitrate dehydrogenase 2, KDH α-ketoglutarate dehydrogenase, SCS succinyl-CoA synthetase, SSADH succinic semialdehyde dehydrogenase, Suc succinate, Fum fumarate, SDH succinate dehydrogenase, FH fumarase, Mal malate, MDH-FAD FAD malate-dehydrogenase, MDH malate dehydrogenase, Oxa oxaloacetate, ME malic enzyme, PEPCK phosphoenolpyruvate carboxykinase, AST aspartate aminotransferase, Asp aspartate, Gln glutamine, Glu glutamate, GluS glutaminase, GDH glutamate dehydrogenase, GAD glutamate decarboxylase, GABA γ-aminobutyric acid, GABA-AT gamma-aminobutyric acid-aminotransferase, SSA succinic semialdehyde, SP sodium propionate, Ac acetate, ACS Acetyl-CoA synthetase, NADH nicotinamide adenine dinucleotide, NADPH nicotinamide adenine dinucleotide phosphate, ETC electron transport chain, ATP adenosine triphosphate, AAC1 mitochondrial ADP/ATP Carrier 1, TCA cycle tricarboxylic acid cycle
Paper: Metabolic crosstalk between the mitochondrion and the nucleus is essential for Toxoplasma gondii infection. Hongxi Zhang, et al. Commun Biol. 2025;8(NA). PMC11885449, F10
Pathway figure: Mito-nuclear carbon metabolism in Toxoplasma
